MIBiG BGC0000409: porothramycin A

Organism: Streptomyces albus subsp. albus (NCBI taxon 67257)
Biosynthetic class: NRPS, Type I
Locus: HQ872605.1
Annotation: completeness unknown, quality questionable.

Compounds
porothramycin A: C18H21N3O4, 343.1532 Da; SMILES COC1=CC=CC2=C1NC(O)C1CC(C=CC(=O)N(C)C)=CN1C2=O; bioactivity: antibacterial, cytotoxic; database ids npatlas:NPA07051

Genes, in cluster order
AEA29651.1 (169 aa, - strand): hypothetical protein
AEA29652.1 (82 aa, - strand): hypothetical protein
AEA29653.1 (89 aa, - strand): hypothetical protein
AEA29654.1 (53 aa, + strand): hypothetical protein
AEA29655.1 (162 aa, - strand): putative transcription regulator
AEA29624.1 (177 aa, + strand): NADPH-dependent FMN reductase
AEA29625.1 (227 aa, + strand): Por2. predicted role: regulatory
AEA29626.1 (744 aa, - strand): Por3. predicted role: transport
AEA29627.1 (316 aa, + strand): putative transcriptional regulator
AEA29628.2 (479 aa, - strand): putative flavin containing oxidoreductase. predicted role: biosynthetic, additional; domains DAO
AEA29629.1 (400 aa, - strand): putative transmembrane efflux protein. predicted role: transport
AEA29630.1 (258 aa, - strand): putative hydroxylase/glyoxylase
AEA29631.1 (622 aa, - strand): putative amidotransferase. predicted role: biosynthetic, additional; domains GATase_7, Asn_synthase
AEA29632.1 (397 aa, - strand): putative cytochrom P-450 hydroxylase. predicted role: biosynthetic, additional; domains p450
AEA29633.1 (350 aa, - strand): putative methyltransferase. predicted role: biosynthetic, additional
AEA29634.1 (599 aa, - strand): Por11. predicted role: biosynthetic, additional
AEA29635.2 (471 aa, - strand): putative oxidoreductase. predicted role: biosynthetic, additional
AEA29636.2 (156 aa, + strand): putative L-DOPA 2,3-dioxygenase
AEA29637.2 (305 aa, + strand): putative tyrosine hydroxylase
AEA29638.1 (297 aa, + strand): putative F-420 dependent reductase. predicted role: biosynthetic, additional
AEA29639.2 (289 aa, + strand): Por16
AEA29640.1 (415 aa, + strand): putative kinureninase. predicted role: biosynthetic, additional; domain order Aminotran_5
AEA29641.1 (347 aa, + strand): putative C aromatic methyltransferase. predicted role: biosynthetic, additional
AEA29642.1 (288 aa, + strand): putative aryl formamidase. predicted role: biosynthetic, additional
AEA29643.1 (607 aa, + strand): putative nonribosomal peptide synthetase. predicted role: biosynthetic; domain order AMP-binding - PP-binding
AEA29644.1 (1938 aa, + strand): putative nonribosomal peptide synthetase and kinurenine monooxygenase. predicted role: biosynthetic; domain order Condensation_LCL - AMP-binding - PCP - TD
AEA29645.1 (290 aa, + strand): Por22. predicted role: other
AEA29646.2 (477 aa, + strand): putative FMNH2-dependent monooxygenase. predicted role: biosynthetic, additional
AEA29647.1 (445 aa, + strand): putative glutamin synthetase
AEA29648.1 (807 aa, + strand): putative aminomethyltransferase
AEA29649.1 (352 aa, + strand): putative O-methyltransferase. predicted role: biosynthetic, additional
AEA29650.1 (448 aa, + strand): putative flavin containing monooxygenase. predicted role: biosynthetic, additional; domains Pyr_redox_2
AEA29656.1 (469 aa, + strand): putative endoglykoceramidase
AEA29657.1 (299 aa, - strand): putative acetyltransferase

Assembly line
Modules named Unk have no recorded position, so they may be out of order or listed twice.
Module Unk01 on AEA29643.1 (NRPS type1): adenylation selecting 3-methoxyanthranilic acid [Structure-based inference; Sequence-based prediction]
Module Unk02 on AEA29644.1 (NRPS type1): adenylation selecting 4R-propylproline [Structure-based inference; Sequence-based prediction]

References: PMID 25128200